photorespiration III

Organisms with evidence: Synechocystis sp. PCC 6803, Arabidopsis thaliana, Escherichia coli str. K-12 substr. MG1655, Hyphomicrobium methylovorum, Methylorubrum extorquens AM1, Gallus gallus, Homo sapiens, Saccharomyces cerevisiae, Mycoplasmoides pneumoniae M129, Sinorhizobium meliloti 1021
Source: MetaCyc

Steps:
1. D-ribulose-1,5-bisphosphate + oxygen => 2-phosphoglycolate + 3-phospho-D-glycerate + 2 H+ (EC 1.13.11.-; RXN-961)
   enzyme: ribulose bisphosphate oxygenase [Synechocystis sp. PCC 6803], encoded by cbbS (slr0012) + cbbL (slr0009)
   enzyme: ribulose bisphosphate oxygenase [Arabidopsis thaliana], encoded by RBCL (AtCg00490) + RBCS-1A (At1g67090), RBCS-2B (At5g38420) + RBCL (AtCg00490), RBCS-1B (At5g38430) + RBCL (AtCg00490), RBCS-3B (At5g38410) + RBCL (AtCg00490)
2. H2O + 2-phosphoglycolate => glycolate + phosphate (EC 3.1.3.18; GPH-RXN)
   enzyme: phosphoglycolate phosphatase [Escherichia coli], encoded by gph (b3385); cofactors: Mg2+, chloride; located in cytosol
   enzyme: 2-phosphoglycerate phosphatase [Escherichia coli], encoded by phoA (b0383); located in periplasm (sensu Gram-negative Bacteria)
   enzyme: phosphoglycolate phosphatase [Arabidopsis thaliana], encoded by PGLP1B (At5g36790), PGLP2 (At5g47760), PGLP1A (At5g36700)
3. an electron-transfer quinone [out] + glycolate => an electron-transfer quinol [out] + glyoxylate (EC 1.1.99.14; RXN0-7229)
   enzyme: glycolate dehydrogenase [Escherichia coli], encoded by glcD (b2979) + glcE (b4468) + glcF (b4467); located in inner membrane (sensu Gram-negative Bacteria), cytosol
4. L-serine + glyoxylate <=> hydroxypyruvate + glycine (EC 2.6.1.45; SERINE--GLYOXYLATE-AMINOTRANSFERASE-RXN)
   enzyme: L-serine:glyoxylate aminotransferase [Hyphomicrobium methylovorum], encoded by sgaA (O08374); cofactors: pyridoxal 5'-phosphate; inhibited by Hg2+, 3-chloro-L-alanine, iodoacetamide, D-cycloserine, Ag+, phenylhydrazine, p-chloromercuribenzoate, semicarbazide, hydroxylamine
   enzyme: serine-glyoxylate aminotransferase [Hyphomicrobium methylovorum], encoded by sgaA (O08374)
   enzyme: serine-glyoxylate aminotransferase [Methylobacterium extorquens], encoded by sgaA
5. H+ + hydroxypyruvate + NADH <=> (R)-glycerate + NAD+ (EC 1.1.1.29; GLYCERATE-DEHYDROGENASE-RXN)
   enzyme: hydroxypyruvate reductase [Arabidopsis thaliana], encoded by HPR1 (At1g68010); located in peroxisome
6. (R)-glycerate + ATP => H+ + 3-phospho-D-glycerate + ADP (EC 2.7.1.31; GLY3KIN-RXN)
   enzyme: D-glycerate 3-kinase [Arabidopsis thaliana], encoded by GLYK (At1g80380)
7. glyoxylate + L-glutamate <=> glycine + 2-oxoglutarate (EC 2.6.1.4; GLYCINE-AMINOTRANSFERASE-RXN)
   enzyme: glycine transaminase [Arabidopsis thaliana], encoded by AOAT1 (At1g23310), AOAT2 (At1g70580)
   enzyme: glyoxylate aminotransferase [Arabidopsis thaliana], encoded by AGT1 (At2g13360)
   follows step 3
8. glycine + a tetrahydrofolate + NAD+ <=> a 5,10-methylenetetrahydrofolate + ammonium + CO2 + NADH (EC 1.4.1.27; GCVMULTI-RXN)
   enzyme: glycine decarboxylase [Arabidopsis thaliana], encoded by AT2G35370 (At2g35370), AT2G35120 (At2g35120)
   enzyme: glycine cleavage complex [Gallus gallus], encoded by GLDC (P15505) + AMT (P28337) + DLD (Q5ZM32)
   enzyme: glycine cleavage complex [Homo sapiens], encoded by GCSH (P23434) + AMT (P48728) + GLDC (P23378) + DLD (P09622)
   enzyme: gcv system [Escherichia coli], encoded by lpd (b0116) + gcvP (b2903) + gcvT (b2905); located in inner membrane (sensu Gram-negative Bacteria), cytosol
   enzyme: gcv system [Escherichia coli], encoded by gcvH
   enzyme: gcv system [Gallus gallus], encoded by GCSH
9. L-serine + a tetrahydrofolate <=> glycine + a 5,10-methylenetetrahydrofolate + H2O (EC 2.1.2.1; GLYOHMETRANS-RXN)
   enzyme: serine hydroxymethyltransferase [Arabidopsis thaliana], encoded by SHM1 (At4g37930)
   enzyme: serine hydroxymethyltransferase [Saccharomyces cerevisiae], encoded by SHM2 (YLR058C), SHM1 (YBR263W)
   enzyme: 5,10-methylenetetrahydrofolate:glycine hydroxymethyltransferase, gene not recorded (protein serine hydroxymethyltransferase)
   enzyme: serine hydroxymethyltransferase, gene not recorded (protein serine hydroxymethyltransferase subunit); cofactors: a tetrahydrofolate; inhibited by glyoxylate, pyridoxal 5'-phosphate, Na+, K+, Ca2+
   enzyme: serine hydroxymethyltransferase [Homo sapiens], encoded by SHMT2 (P34897); located in mitochondrion
   enzyme: serine hydroxymethyltransferase [Mycoplasma pneumoniae], encoded by glyA (MPN_576); located in cytosol
   enzyme: serine hydroxymethyltransferase [Homo sapiens], encoded by SHMT1 (P34896); located in cytosol
   enzyme: serine hydroxymethyltransferase, gene not recorded
   enzyme: serine hydroxymethyltransferase [Hyphomicrobium methylovorum], encoded by glyA (P34895); cofactors: pyridoxal 5'-phosphate
   enzyme: 5,10-methylenetetrahydrofolate:glycine hydroxymethyltransferase [Escherichia coli], encoded by glyA (b2551); cofactors: pyridoxal 5'-phosphate; inhibited by methylmethanethiosulfonate, 5,5'-dithio-bis-2-nitrobenzoate, chloride (competitive), D-alanine; located in cytosol
   enzyme: serine hydroxymethyltransferase, gene not recorded; cofactors: pyridoxal 5'-phosphate; inhibited by pyridoxamine 5'-phosphate
   enzyme: serine hydroxymethyltransferase [Sinorhizobium meliloti], encoded by glyA1 (R01208); cofactors: pyridoxal 5'-phosphate
   enzyme: 5,10-methylenetetrahydrofolate:glycine hydroxymethyltransferase [Methylobacterium extorquens], encoded by glyA; located in cytosol
   follows step 7

Genes (37): cbbS, cbbL, RBCL, RBCS-1A, RBCS-2B, RBCS-1B, RBCS-3B, gph, phoA, PGLP1B, PGLP2, PGLP1A, glcD, glcE, glcF, sgaA, HPR1, GLYK, AOAT1, AGT1, AOAT2, AT2G35370, GLDC, AMT, DLD, GCSH, lpd, gcvP, gcvT, AT2G35120, gcvH, SHM1, SHM2, SHMT2, glyA, SHMT1, glyA1

Identifier: PWY-8363
Pathway class: Photorespiration; Photosynthesis
Linked pathways: D-ribulose-1,5-bisphosphate -> Calvin-Benson-Bassham cycle; 3-phospho-D-glycerate -> Calvin-Benson-Bassham cycle; L-serine -> feed back to EC 2.6.1.45
Expected taxonomic range: Chlorophyta
Key reactions: D-ribulose-1,5-bisphosphate cleaving dioxygenase; glycolate dehydrogenase; D-glycerate 3-kinase
